MNXR177687: RXN0-5200.c

Reaction: alpha-aminobutyric acid (MNXM15850) + a deaminated amine donor = 2-oxobutanoate (MNXM159) + an aminated amino group donor (MNXM4466)
Not balanced or not checked.
EC numbers: 2.6.1.-

The same reaction in each source database:
- ModelSEED rxn26139 (RXN0-5200.c): 2-Oxobutyrate + Aminated-Amine-Donors = 2-Aminobutyrate + Deaminated-Amine-Donors
